cADPR (cpd09364) in ModelSEED biochemistry

formula C15H19N5O13P2, charge -2, mass 539.0; SMILES N=c1c2ncn3c2ncn1[C@@H]1O[C@H](COP(=O)([O-])OP(=O)([O-])OC[C@H]2O[C@@H]3[C@H](O)[C@@H]2O)[C@@H](O)[C@H]1O; InChIKey BQOHYSXSASDCEA-KEOHHSTQSA-L

Synonyms: Cyclic ADP-ribose; cADPR(2-); cyclic ADP-D-ribose(2-); cyclic ADP-beta-D-ribose; cyclic adenosine diphosphate ribose(2-)

KEGG C13050; ChEBI 73672

Formed in:
- NAD <=> H+ + Nicotinamide + cADPR (rxn40377)
- ADPribose => H2O + cADPR (rxn40378)